Htr5b (MGI:MGI:96284)
GO-CAM causal activity model. Organism: Mus musculus.

Annotated activities:
- Htr5b has G protein-coupled serotonin receptor activity [direct assay: PMID 8450829]